dhx37 (ZFIN:ZDB-GENE-030131-4505)
GO-CAM causal activity model. Organism: Danio rerio.

Annotated activities:
- dhx37 acts causally upstream of or within positive regulation of mRNA splicing, via spliceosome [physical interaction: PMID 24027265]